DISC1 (Homo sapiens): relations recorded in Comparative Toxicogenomics Database
This database curates links between chemicals and genes. Its gene-to-gene pairs are inferred by rule, often only because both genes are linked to the same chemical, so the cited papers may not show a direct effect.

DISC1 catalyses a step that precedes the step catalysed by COMT [PMID 11160877, 26754951]; MAOA [PMID 26721607, 26754951]; MAOB [PMID 26721607, 26754951, 30036687]; SCT [PMID 16168596, 26754951]; SULT1A1 [PMID 10623578, 26754951]; SULT1A3 [PMID 10623578, 11181495, 14570759, 19646966, 26754951].
DISC1 changes the state of CASP3 [PMID 15198987, 17603292, 26754951]; DRD1 [PMID 12887611, 15985612, 26754951]; DRD2 [PMID 19439595, 26754951]; DRD3 [PMID 26754951, 30102254, 31323226]; DRD4 [PMID 26754951, 30102254, 31323226]; GCLC [PMID 23377617, 26754951]; HTR3A [PMID 17360702, 26754951]; HTR3B [PMID 17360702, 26754951]; INS [PMID 18645345, 26754951]; MAPT [PMID 16180106, 26754951]; PARP1 [PMID 15198987, 17603292, 19410601, 22987761, 23377617, 26754951]; PTK2 [PMID 17136323, 18194434, 19410601, 22987761, 23377617, 26754951]; SLC18A2 [PMID 7912402, 26754951]; SOD1 [PMID 23612299, 26754951].
DISC1 has its state changed by ADCYAP1 [PMID 7733904, 16293762]; ADIPOQ [PMID 16293762, 18931039]; ADRB1 [PMID 11562432, 12761341, 14502278, 14730417, 15060759, 16293762 and 3 more]; ADRB2 [PMID 10516654, 10952688, 11562432, 12920204, 14730417, 16036225 and 7 more]; ADRB3 [PMID 10952688, 14730417, 16293762]; AVP [PMID 16293762, 20683494]; AVPR2 [PMID 16293762, 20683494, 33638691]; CALCA [PMID 15297469, 16293762, 17295025, 18463244]; CGA [PMID 16293762, 20378682, 21642635, 23071612, 31132478, 33638691]; CGB3 [PMID 16293762, 20667998, 22461451, 23347875]; CGB5 [PMID 16293762, 20667998, 22461451, 23347875]; CGB8 [PMID 16293762, 20667998, 22461451, 23347875]; CNR1 [PMID 10422789, 11730719, 16293762, 17953657, 27429655]; CNR2 [PMID 16293762, 17558435, 27429655]; CRH [PMID 16293762, 20702571]; CRHR1 [PMID 16293762, 20702571]; DRD1 [PMID 16293762]; DRD2 [PMID 16293762, 17958328]; ESR1 [PMID 16293762, 19766106]; ESR2 [PMID 16293762, 19766106]; FSHB [PMID 16293762, 18535249]; FSHR [PMID 16293762]; GCG [PMID 16293762, 25191754]; GHRH [PMID 16293762, 22308467]; GIP [PMID 16293762, 25191754].
DISC1 has its state changed by GIPR [PMID 16293762, 25191754]; GLP1R [PMID 16293762, 25191754]; GNAL [PMID 15598656, 16293762]; GNAS [PMID 11895442, 15598656, 16293762]; GPBAR1 [PMID 16293762, 17963371]; HCAR2 [PMID 16293762, 17124637, 20655299]; HCAR3 [PMID 16293762, 19237584]; HRH1 [PMID 2419744, 16293762]; HRH2 [PMID 9187264, 9681472, 12065605, 16293762]; HTR1A [PMID 11356925, 16293762, 20580787]; HTR1B [PMID 11134654, 16293762]; HTR7 [PMID 10720076, 14578406, 16293762, 19509219]; IL1B [PMID 8904084, 16293762, 17709599]; IL4 [PMID 12230500, 16293762]; LEP [PMID 11342529, 16293762]; LHB [PMID 6430271, 16293762, 23071612, 33638691]; LHCGR [PMID 16293762]; PEBP1 [PMID 16293762, 26670611]; PTGER2 [PMID 16293762]; PTGER4 [PMID 16293762]; PTHLH [PMID 10600786, 16293762]; SLC6A2 [PMID 16293762, 17234900]; SLC6A3 [PMID 15764732, 16293762, 17234900]; SLC6A4 [PMID 16293762, 17234900]; SST [PMID 16293762, 22056254].
DISC1 has its state changed by SSTR2 [PMID 16293762, 22056254]; TAAR1 [PMID 16293762]; TSHB [PMID 16293762, 21072367, 21123444]; TSHR [PMID 16293762, 21123444]; VIP [PMID 7733904, 16293762]; VIPR2 [PMID 7733904, 16293762]; WNT5A [PMID 16293762, 20685861].
DISC1 is affected by 2,3,7,8-tetrachlorodibenzodioxine [PMID 22903824]; 3',5'-cyclic AMP [PMID 16293762]; 4,4'-sulfonyldiphenol [PMID 31601247, 34979203]; 5-aza-2'-deoxycytidine [PMID 21095227]; Aflatoxin B2 alpha [PMID 30157460]; FR900359 [PMID 37730182]; N(alpha)-methyl-L-tryptophan [PMID 31054353]; O-methyleugenol [PMID 32234424]; S-(1,2-dichlorovinyl)-L-cysteine [PMID 35811015]; aflatoxin B1 [PMID 30157460, 32234424]; all-trans-retinoic acid [PMID 23724009]; aristolochic acid A [PMID 33212167]; benzo[a]pyrene [PMID 20064835, 22316170, 26238291, 27901495, 30157460]; benzo[a]pyrene diol epoxide I [PMID 26238291]; bisphenol A [PMID 31601247]; copper(II) sulfate [PMID 19549813]; doxorubicin [PMID 29803840]; ethylbenzene [PMID 33438815]; fulvestrant [PMID 31601247]; leflunomide [PMID 28988120]; lipopolysaccharide [PMID 35811015]; malathion [PMID 37047231]; permethrin [PMID 37047231]; phenylmercury acetate [PMID 26272509]; propanal [PMID 26079696].
DISC1 is affected by toluene [PMID 33438815]; trichostatin A [PMID 24935251]; valproic acid [PMID 24935251, 26272509]; vorinostat [PMID 26272509]; xylene [PMID 33438815].
DISC1 is in a complex with PDE4B [PMID 16293762, 28263187].